Pathway: protein ubiquitination
Organism: Cricetulus griseus (Chinese hamster) (Cricetulus barabensis griseus)

Class: Protein modification

Member: Peroxisome biogenesis factor 2, gene PEX2, UniProt Q06438, EC 2.3.2.27, 2.3.2.36
  [E2 ubiquitin-conjugating enzyme]-S-ubiquitinyl-L-cysteine + [acceptor protein]-L-cysteine = [E2 ubiquitin-conjugating enzyme]-L-cysteine + [acceptor protein]-S-ubiquitinyl-L-cysteine.
  S-ubiquitinyl-[E2 ubiquitin-conjugating enzyme]-L-cysteine + [acceptor protein]-L-lysine = [E2 ubiquitin-conjugating enzyme]-L-cysteine + N(6)-ubiquitinyl-[acceptor protein]-L-lysine.
  Location: Peroxisome membrane; Multi-pass membrane protein
  Evidence for the pathway: by similarity
